capsanthin
Rattus norvegicus, Comparative Toxicogenomics Database, MeSH C006889

Interactions in context:
- capsanthin inhibits the reaction [Hydrogen Peroxide results in decreased expression of GJA1 mRNA] (PMID 27154496)
- capsanthin inhibits the reaction [Hydrogen Peroxide results in increased phosphorylation of GJA1 protein] (PMID 27154496)
- capsanthin inhibits the reaction [Hydrogen Peroxide results in increased phosphorylation of MAPK1 protein] (PMID 27154496)
- capsanthin inhibits the reaction [Hydrogen Peroxide results in increased phosphorylation of MAPK3 protein] (PMID 27154496)

Effects on cell and tissue processes:
- capsanthin inhibits the reaction [Hydrogen Peroxide results in increased cell death], in Liver, Epithelial Cells, Cell Line (PMID 27154496)
- capsanthin results in increased cell death, in Liver, Epithelial Cells, Cell Line (PMID 27154496)
